Disease: Microcephalic osteodysplastic primordial dwarfism, type I (MOPD I)
KEGG disease H00993
Also called: Taybi-Linder syndrome
Category: Congenital malformation

Microcephalic osteodysplastic primordial dwarfism, type I (MOPD I) is a condition comprising severe intrauterine and postnatal growth retardation, microcephaly, and skeletal anomalies. MOPD I is characterized by short and bowed long bones with enlarged metaphyses. Malformations of the central nervous system have been reported such as partial agenesis of the corpus callosum, hypoplastic frontal lobes, and vermis agenesis.

## Genes
* RNU4ATAC (RNA, U4atac small nuclear)

## Classification
* Human diseases in ICD-11 classification > 20 Developmental anomalies > Multiple developmental anomalies or syndromes > LD20  Syndromes with central nervous system anomalies as a major feature

## Comment
* See also H00991 Microcephalic osteodysplastic primordial dwarfism, type II (MOPD II).

## Cross-references
* ICD-11: LD20.2
* MeSH: C537577
* OMIM: 210710

## References
* Edery P et al. Association of TALS developmental disorder with defect in minor splicing component U4atac snRNA. Science 332:240-3 (2011) doi:10.1126/science.1202205
* Sigaudy S et al. Microcephalic osteodysplastic primordial dwarfism Taybi-Linder type: report of four cases and review of the literature. PMID:9800907
* Abdel-Salam GM et al. A homozygous mutation in RNU4ATAC as a cause of microcephalic osteodysplastic primordial dwarfism type I (MOPD I) with associated pigmentary disorder. Am J Med Genet A 155A:2885-96 (2011) doi:10.1002/ajmg.a.34299
* Kantaputra PN et al. Microcephalic osteodysplastic primordial dwarfism with severe microdontia and skin anomalies: confirmation of a new syndrome. Am J Med Genet A 130A:181-90 (2004) doi:10.1002/ajmg.a.30079
